A tailoring enzyme of natural product biosynthesis.

Organism: Streptomyces coelicolor A3(2)
Cluster: undecylprodigiosin, Streptorubin B (MIBiG BGC0001063)
Cofactors: NADP, FeS

Reaction 1: cyclization. Cyclization of undecylprodigiosin into streptorubin B
  CCCCCCCCCCCc1ccc(/C=C2\N=C(c3ccc[nH]3)C=C2OC)[nH]1 => CCCC[C@H]1CCCCCCc2cc1c(C=C1N=C(c3ccc[nH]3)C=C1OC)[nH]2 (Cyclization of undecylprodigiosin into streptorubin B) [intermediate]
  reaction SMARTS: [#6:1]-[#6:2]-[#6:3]-[#6:4]-[#6:5]-[#6:6]-[#6:7]-[#6:8]-[#6:9]-[#6:10]-[#6:11]-[#6:12]1:[#7:16]:[#6:15](-[#6:17]=[#6:18]2-[#6:19](-[#8:28]-[#6:29])=[#6:20]-[#6:21](-[#6:23]3:[#7:27]:[#6:26]:[#6:25]:[#6:24]:3)=[#7:22]-2):[#6:14]:[#6:13]:1>>[#6:1]-[#6:2]-[#6:3]-[#6:4]/[#6@@:5]1-[#6:14]2:[#6:15](-[#6:17]=[#6:18]3-[#6:19](-[#8:28]-[#6:29])=[#6:20]-[#6:21](-[#6:23]4:[#7:27]:[#6:26]:[#6:25]:[#6:24]:4)=[#7:22]-3):[#7:16]:[#6:12](:[#6:13]:2)-[#6:11]-[#6:10]-[#6:9]-[#6:8]-[#6:7]-[#6:6]-1
  evidence: Inference from genomic data and chemical structure, Knock-out studies; doi:10.1038/nchem.1024

References: doi:10.1038/nchem.1024

The enzyme is RedG, Rieske-oxygenase-like enzyme (MITE MITE0000454; uniprot O54095, genpept CAA16434.1).